LIPA: pathway-derived functional interactions
Reactome functional interaction network. Organism: Homo sapiens.

LIPA acts on [catalysis] APOB.
LIPA is acted on by [expression control] PPARA, PPARD, PPARG.